MNXR162196: Phospholipase D (20:5(5Z,8Z,11Z,14Z,17Z)/16:1(9Z)) (phosphatidylethanolamine)

Reaction: 1-5,8,11,14,17-eicosapentaenoyl-2-9-hexadecenoyl-sn-glycerol-3-phosphate (MNXM1093574) + ethanolamine (MNXM218) = Phosphatidylethanolamine(20:5(5Z,8Z,11Z,14Z,17Z)/16:1(9Z)) (MNXM1093901) + H2O (WATER)
Not balanced or not checked.
Compounds:
- 1-5,8,11,14,17-eicosapentaenoyl-2-9-hexadecenoyl-sn-glycerol-3-phosphate (MNXM1093574; biggM:pa205n31619Z)
- ethanolamine (MNXM218; chebi:57603), C2H8NO, charge 1, SMILES [NH3+]CCO
- Phosphatidylethanolamine(20:5(5Z,8Z,11Z,14Z,17Z)/16:1(9Z)) (MNXM1093901; biggM:pe205n31619Z)
- H2O (WATER; mnx:WATER), H2O, charge 0, SMILES [H]O[H]

The same reaction in each source database:
- BiGG PLDPE_EPA_HDE_c (Phospholipase D (20:5(5Z,8Z,11Z,14Z,17Z)/16:1(9Z)) (phosphatidylethanolamine)): Ethanolamine + H+ + 1-5,8,11,14,17-eicosapentaenoyl-2-9-hexadecenoyl-sn-glycerol-3-phosphate = H2O H2O + Phosphatidylethanolamine(20:5(5Z,8Z,11Z,14Z,17Z)/16:1(9Z))
